MNXR162891: Triacylglycerol lipase extracellular nC181d9

Reaction: 1 2 Diacyl sn glycerol nC181d9 (MNXM1092760) + (9Z)-octadecenoate (MNXM1364393) = Triacylglycerol nC181d9 (MNXM1094220) + H2O (WATER)
Not balanced or not checked.

The same reaction in each source database:
- BiGG TAGLIPA181d9ex (Triacylglycerol lipase extracellular nC181d9): H+ + Octadecenoate (n-C18:1) + 1 2 Diacyl sn glycerol  nC181d9 = H2O H2O + Triacylglycerol  nC181d9
